Pathway figure: Activation of autophagy and caspase-independent apoptosis pathway and proposed mechanism of action of magnetic nanoparticles functionalized with LL-37 on colon cancer cells
Paper: The Role of Cathelicidin LL-37 in Cancer Development. Ewelina Piktel, et al. Arch Immunol Ther Exp (Warsz). 2016;64:33-46. PMC4713713, F3
Text mining of the figure suggests these Homo sapiens genes: BAX, ATG5, ATG7, ENDOG
Text mining of the figure suggests these Mus musculus genes: Mnp, Bax, Atg5, Atg7, Endog

Caption: Activation of autophagy and caspase-independent apoptosis pathway and proposed mechanism of action of magnetic nanoparticles functionalized with LL-37 on colon cancer cells. LL-37: cathelicidin LL-37, GPCR: G-protein coupled receptor, p53: tumor protein p53, Bax: BCL2-assiociated X protein, Bak: Bcl-2 homologous antagonist, Atg5/7: autophagy-related protein 5/7, EndoG: endonuclease G, AIF: apoptosis inducing factor, MNP: magnetic nanoparticles, ROS: reactive oxygen species
